# slc1
Organism: Homo sapiens
Source: Surfaceome, functional category of intercellular communication
Parent category: transporter

Members (7):
SLC1A1, SLC1A2, SLC1A3, SLC1A4, SLC1A5, SLC1A6, SLC1A7